heptelidic acid biosynthetic gene cluster (FunBGCs FBGC00574)

Organism: Aspergillus oryzae RIB40
Core enzymes: TC (Class1)

Genes, in cluster order
- hepA (AO090011000408; BAE64913.1): terpene synthase HepA
- hepB: hypothetical protein HepB
- hepC (AO090011000410; BAE64914.1): cytochrome P450 monooxygenase HepC
- hepD (AO090011000411; BAE64915.1): cytochrome P450 monooxygenase HepD
- hepE (AO090011000412; BAE64916.1): cytochrome P450 monooxygenase HepE
- hepF (AO090011000413; BAE64917.1): major facilitator superfamily transporter HepF
- hepG (AO090011000414; BAE64918.1): glyceraldehyde-3-phosphate dehydrogenase HepG
- hepH (AO090011000415; BAE64919.1): cytochrome P450 monooxygenase HepH
- hepR (AO090011000416; BAE64920.1): transcription factor HepR
- hepS (AO090011000417; BAE64921.1): transcription factor HepS

References: PMID 30466366, doi:10.1080/09168451.2018.1549934